Ortholog: mitogen-activated protein kinase kinase kinase kinase 2
KEGG ortholog K04414
Symbol: MAP4K2, GCK
EC: 2.7.11.1

Pathways:
MAPK signaling pathway (map04010)

Functional classification:
KEGG Orthology (KO) > Brite Hierarchies > Protein families: metabolism > Protein kinases
Enzymes > 2. Transferases > 2.7  Transferring phosphorus-containing groups > 2.7.11  Protein-serine/threonine kinases > 2.7.11.1  non-specific serine/threonine protein kinase
Protein kinases > Serine/threonine kinases: STE group > STE20 family

Genes in model organisms:
Homo sapiens (human): MAP4K2
Mus musculus (house mouse): Map4k2
Rattus norvegicus (rat): Map4k2
Danio rerio (zebrafish): map4k2, map4k6

References:
Ren M et al. In its active form, the GTP-binding protein rab8 interacts with a stress-activated protein kinase. Proc Natl Acad Sci U S A 93:5151-5 (1996) PMID:8643544
